A KEGG reference pathway (all organisms)

Interactions and regulation
- JKK1 activates JNK by phosphorylation.
- JNK activates FOXO3 by phosphorylation.
- FOXO3 induces expression of MT1_2, SOD2, katE, GST and HSP16.1 group (HSP16.1, HSP16.49, HSP12.6, SIP1).
- INS7 activates INSR.
- INSR activates IRS1 and PIK3CA_B_D.
- IRS1 activates PIK3CA_B_D.
- PIK3CA_B_D activates Phosphatidylinositol-3,4,5-trisphosphate.
- Phosphatidylinositol-3,4,5-trisphosphate activates AKT.
- AKT inhibits FOXO3 by phosphorylation.
- SIRT1 inhibits HCFC2.
- HCFC2 inhibits FOXO3.
- SMEK activates FOXO3.
- The complex of HSBP1 + WASHC3 + WASHC1 inhibits HSF1.
- MAP2K6 activates P38 by phosphorylation.
- P38 activates NFE2L2 by phosphorylation.
- NFE2L2 induces expression of GCLC.
- HSF1 induces expression of HSP16.1 group.
- MTOR activates RPS6KB by phosphorylation.
- MTOR indirectly inhibits FOXO3.
- RPS6KB inhibits FOXA2.
- FOXA2 induces expression of ULK2 and GABARAP.
- FOXO3 induces expression of LIPL4 and LIPS17.
- The complex of YWHAB_Q_Z + RNASEK activates TCERG1.
- TCERG1 activates FOXO3.
- NVD activates Delta4-Dafachronic acid/Delta7-Dafachronic acid.
- Delta4-Dafachronic acid/Delta7-Dafachronic acid activates NR1IN.
- NR1IN indirectly activates NHR80.
- NR1IN induces expression of FAR.
- NHR80 induces expression of SCD.
- SCD activates (9Z)-Octadecenoic acid.
- DAF9 activates Delta4-Dafachronic acid/Delta7-Dafachronic acid.
- KRIT1 activates FOXO3.
- Olaparib (JAN/USAN/INN) inhibits PARP1.
- PARP1 inhibits NAD+.
- NAD+ activates SIRT1.
- Veliparib (JAN/USAN/INN) inhibits PARP1.
- VHL inhibits HIF1A.
- Superoxide indirectly activates FOXO3.
- The complex of ATF4 + UBL5 + DVE1 induces expression of dnaK, groEL and clpP.

Orthologs on the map
- stearoyl-CoA desaturase (Delta-9 desaturase) (SCD, desC, K00507) [EC 1.14.19.1]: human SCD, SCD5; budding yeast OLE1
- glutathione S-transferase (GST, gst, K00799) [EC 2.5.1.18]: human GSTO2, GSTA5, GSTT4, GSTA1, GSTA2, GSTA3, GSTA4, GSTM1, GSTM2, GSTM3, GSTM4, GSTM5, GSTP1, GSTT1, GSTT2, MGST1, MGST2, MGST3, GSTT2B, GSTO1; budding yeast GTT1, URE2; E. coli gstB, gstA, yfcF
- phosphatidylinositol-4,5-bisphosphate 3-kinase catalytic subunit alpha/beta/delta (PIK3CA_B_D, K00922) [EC 2.7.1.153]: human PIK3CA, PIK3CB, PIK3CD, PIK3CG
- phosphatidylinositol-3,4,5-trisphosphate 3-phosphatase and dual-specificity protein phosphatase PTEN (PTEN, K01110) [EC 3.1.3.16, 3.1.3.48, 3.1.3.67]: human PTEN; budding yeast TEP1
- ATP-dependent Clp protease, protease subunit (clpP, CLPP, K01358) [EC 3.4.21.92]: human CLPP; E. coli clpP
- catalase (katE, CAT, K03781) [EC 1.11.1.6]: human CAT; budding yeast CTA1, CTT1; E. coli katE
- von Hippel-Lindau disease tumor supressor (VHL, K03871): human VHL
- molecular chaperone DnaK (dnaK, HSPA9, K04043): human HSPA9; budding yeast ECM10, SSC1, SSQ1; E. coli dnaK
- chaperonin GroEL (groEL, HSPD1, K04077) [EC 5.6.1.7]: human HSPD1; budding yeast TCM62, HSP60; E. coli groL
- cyclic AMP-dependent transcription factor ATF-4 (ATF4, CREB2, K04374): human ATF4
- mitogen-activated protein kinase kinase 6 (MAP2K6, MKK6, K04433) [EC 2.7.12.2]: human MAP2K6
- mitogen-activated protein kinase 8/9/10 (c-Jun N-terminal kinase) (JNK, K04440) [EC 2.7.11.24]: human MAPK8, MAPK9, MAPK10
- p38 MAP kinase (P38, K04441) [EC 2.7.11.24]: human MAPK14, MAPK11, MAPK13, MAPK12; budding yeast HOG1
- RAC serine/threonine-protein kinase (AKT, K04456) [EC 2.7.11.1]: human AKT3, AKT1, AKT2
- insulin receptor (INSR, CD220, K04527) [EC 2.7.10.1]: human INSR
- superoxide dismutase, Fe-Mn family (SOD2, K04564) [EC 1.15.1.1]: human SOD2; budding yeast MRP1, SOD2, RSM26; E. coli sodB, sodA
- ribosomal protein S6 kinase beta (RPS6KB, K04688) [EC 2.7.11.1]: human RPS6KB1, RPS6KB2
- nuclear factor erythroid 2-related factor 2 (NFE2L2, NRF2, K05638): human NFE2L2
- serine/threonine-protein kinase mTOR (MTOR, FRAP, K07203) [EC 2.7.11.1]: human MTOR; budding yeast TOR1, TOR2
- forkhead box protein A2, hepatocyte nuclear factor 3-beta (FOXA2, HNF3B, K08035): human FOXA2
- hypoxia-inducible factor 1 alpha (HIF1A, K08268): human HIF1A
- serine/threonine-protein kinase ULK2 (ULK2, ATG1, K08269) [EC 2.7.11.1]: human ULK3, ULK1, ULK2; budding yeast ATG1
- GABA(A) receptor-associated protein (GABARAP, ATG8, K08341): human GABARAP, GABARAPL2, GABARAPL1; budding yeast ATG8
- forkhead box protein O3 (FOXO3, K09408): human FOXO3
- heat shock transcription factor 1 (HSF1, K09414): human HSF1
- glutamate---cysteine ligase catalytic subunit (GCLC, K11204) [EC 6.3.2.2]: human GCLC; budding yeast GSH1
- NAD-dependent protein deacetylase sirtuin 1 (SIRT1, SIR2L1, K11411) [EC 2.3.1.286]: human SIRT1
- transcription elongation regulator 1 (TCERG1, CA150, K12824): human TCERG1
- ubiquitin-like protein 5 (UBL5, HUB1, K13113): human UBL5; budding yeast HUB1
- alcohol-forming fatty acyl-CoA reductase (FAR, K13356) [EC 1.2.1.84]: human FAR2, FAR1
- nuclear receptor subfamily 1 group I (NR1IN, K14035)
- metallothionein 1/2 (MT1_2, K14739): human 107984936, MT1A, MT1B, MT1E, MT1F, MT1G, MT1H, MT1M, MT1X, MT2A, MT1HL1
- cholesterol 7-desaturase (NVD, DAF36, K14938) [EC 1.14.19.21]
- insulin receptor substrate 1 (IRS1, K16172): human IRS1
- 14-3-3 protein beta/theta/zeta (YWHAB_Q_Z, K16197): human YWHAQ, YWHAB, YWHAZ
- protein phosphatase 4 regulatory subunit 3 (SMEK, PPP4R3, K17491): human PPP4R3C, PPP4R3A, PPP4R3B; budding yeast PSY2
- Krev interaction trapped protein 1 (KRIT1, CCM1, K17705): human KRIT1
- mitochondrial import inner membrane translocase subunit TIM23 (TIM23, K17794): human TIMM23, TIMM23B; budding yeast TIM23
- WASH complex subunit 1 (WASHC1, WASH1, K18461): human WASHC1, 124908094, WASH
- WASH complex subunit 3 (WASHC3, CCDC53, K18463): human WASHC3
- ATP-binding cassette, subfamily B, HAIF transporter (HAF1, K19762)
- dual specificity mitogen-activated protein kinase kinase JKK-1 (JKK1, K19763) [EC 2.7.12.2]
- insulin-like neuropeptide (INS7, K19764)
- heat shock factor-binding protein 1 (HSBP1, K19765): human HSBP1, HSBP1L1
- heat shock protein Hsp-16.1/Hsp-16.11 (HSP16.1, K19766)
- heat shock protein Hsp-16.48/Hsp-16.49 (HSP16.49, K19767)
- heat shock protein 12.6 (HSP12.6, K19768)
- stress-induced protein 1 (SIP1, K19769)
- ribonuclease kappa (RNASEK, K19770) [EC 3.1.-.-]: human RNASEK
- lipase (LIPL4, K19771)
- triacylglycerol lipase (LIPS17, K19772)
- nuclear hormone receptor family member NHR-80 (NHR80, K19773)
- homeobox domain-containing protein (DVE1, K19774)
- cytochrome P450 daf-9 (DAF9, K22878) [EC 1.14.15.15]
- poly [ADP-ribose] polymerase 1 (PARP1, K24070) [EC 2.4.2.30]: human PARP1
- host cell factor 2 (HCFC2, K27390): human HCFC2

Compounds
- NAD+ (C00003)
- Nicotinamide (C00153)
- Superoxide (C00704)
- (9Z)-Octadecenoic acid (C00712)
- Nicotinamide-beta-riboside (C03150)
- Resveratrol (C03582)
- Phosphatidylinositol-3,4,5-trisphosphate (C05981)
- Sirolimus (C07909)
- Delta4-Dafachronic acid (C21076)
- Delta7-Dafachronic acid (C21077)

The pathway described above: Longevity regulating pathway - worm
KEGG reference pathway map04212
Class: Organismal Systems > Aging

The nematode Caenorhabditis elegans has proven to be a very useful tool for studying the genetics of longevity due to its simple biology. Over 70 genes have been found to influence lifespan in this worm. The majority of the genes could be placed into canonical longevity pathways including insulin/IGF, germline, TOR signaling, and mitochondrial respiration. The insulin/IGF-1 signaling (IIS) pathway is a central regulator of life span. Transcription factors regulated by the IIS and the TOR-S6K pathways are implicated in the anti-aging effects of Dietary restriction (DR). Lifespan extension via germline removal depends on at least four signaling mechanisms: reduced TOR signaling, DAF-16/FOXO regulation, increased steroid signaling via the DAF-36/DAF-9/DAF-12 pathway, and increased NHR-80/HNF-4 signaling. The mitochondrial unfolded protein response (UPRmt), a mitochondrial stress response, can be regarded as a hormetic mechanism that extends lifespan in spite of mitochondrial dysfunction. Longevity- promoting compounds such as rapamycin and resveratrol also induce mitonuclear imbalance that activates the UPRmt.

Related pathways
- HIF-1 signaling pathway (map04066)
- Autophagy - animal (map04140)
- mTOR signaling pathway (map04150)
- PI3K-Akt signaling pathway (map04151)
- Insulin signaling pathway (map04910)

References
- Lapierre LR and Hansen M. Lessons from C. elegans: signaling pathways for longevity. Trends Endocrinol Metab 23:637-44 (2012) doi:10.1016/j.tem.2012.07.007
- Yanos ME et al. Genome-Wide RNAi Longevity Screens in Caenorhabditis elegans. Curr Genomics 13:508-18 (2012) doi:10.2174/138920212803251391
- Antebi A. Regulation of longevity by the reproductive system. Exp Gerontol 48:596-602 (2013) doi:10.1016/j.exger.2012.09.009
- Khodakarami A et al. Mediation of organismal aging and somatic proteostasis by the germline. Front Mol Biosci 2:3 (2015) doi:10.3389/fmolb.2015.00003
- Hansen M et al. Reproduction, fat metabolism, and life span: what is the connection? Cell Metab 17:10-9 (2013) doi:10.1016/j.cmet.2012.12.003
- Mouchiroud L et al. The NAD(+)/Sirtuin Pathway Modulates Longevity through Activation of Mitochondrial UPR and FOXO Signaling. Cell 154:430-41 (2013) doi:10.1016/j.cell.2013.06.016
- Jasper H. Sirtuins: Longevity focuses on NAD+. Nat Chem Biol 9:666-7 (2013) doi:10.1038/nchembio.1369
- Karpac J and Jasper H. Aging: seeking mitonuclear balance. Cell 154:271-3 (2013) doi:10.1016/j.cell.2013.06.046
- Jensen MB and Jasper H. Mitochondrial proteostasis in the control of aging and longevity. Cell Metab 20:214-25 (2014) doi:10.1016/j.cmet.2014.05.006
- Munkacsy E and Rea SL. The paradox of mitochondrial dysfunction and extended longevity. Exp Gerontol 56:221-33 (2014) doi:10.1016/j.exger.2014.03.016
- Oh SW et al. JNK regulates lifespan in Caenorhabditis elegans by modulating nuclear translocation of forkhead transcription factor/DAF-16. Proc Natl Acad Sci U S A 102:4494-9 (2005) doi:10.1073/pnas.0500749102
- Murphy CT et al. Genes that act downstream of DAF-16 to influence the lifespan of Caenorhabditis elegans. Nature 424:277-83 (2003) doi:10.1038/nature01789
- Rizki G et al. The evolutionarily conserved longevity determinants HCF-1 and SIR-2.1/SIRT1 collaborate to regulate DAF-16/FOXO. PLoS Genet 7:e1002235 (2011) doi:10.1371/journal.pgen.1002235
- Wolff S et al. SMK-1, an essential regulator of DAF-16-mediated longevity. Cell 124:1039-53 (2006) doi:10.1016/j.cell.2005.12.042
- Barna J et al. Heat shock factor-1 intertwines insulin/IGF-1, TGF-beta and cGMP signaling to control development and aging. BMC Dev Biol 12:32 (2012) doi:10.1186/1471-213X-12-32
- Hsu AL et al. Regulation of aging and age-related disease by DAF-16 and heat-shock factor. Science 300:1142-5 (2003) doi:10.1126/science.1083701
- An JH et al. Regulation of the Caenorhabditis elegans oxidative stress defense protein SKN-1 by glycogen synthase kinase-3. Proc Natl Acad Sci U S A 102:16275-80 (2005) doi:10.1073/pnas.0508105102
- Inoue H et al. The C. elegans p38 MAPK pathway regulates nuclear localization of the transcription factor SKN-1 in oxidative stress response. Genes Dev 19:2278-83 (2005) doi:10.1101/gad.1324805
- Leiser SF et al. HIF-1 modulates longevity and healthspan in a temperature-dependent manner. Aging Cell 10:318-26 (2011) doi:10.1111/j.1474-9726.2011.00672.x
- PubMed ids linked to this entry: 12750521, 12845331, 15767565, 16166371, 16251270, 16530049, 21241450, 21909281, 22939742, 23063987, 23116063, 23312280, 23633911, 23870118, 23870130, 24141218, 24699406, 24930971, 25988171
